XYLB (Homo sapiens): relations recorded in HumanCyc
These relations were computed from reaction records, so a cited paper may support only one of the underlying steps.

XYLB catalyses a step that follows the step catalysed by SORD [PMID 2691249, 3365415, 8487505, 12962626, 23179721].
XYLB catalyses a step that precedes the step catalysed by TKT [PMID 8419340, 9357955, 23179721]; TKTL1; TKTL2.
XYLB controls consumption of D-xylulose [PMID 23179721].
XYLB controls production of D-xylulose 5-phosphate(2-) [PMID 23179721].